AMP biosynthesis via salvage pathway in Beijerinckia indica subsp. indica (strain ATCC 9039 / DSM 1715 / NCIMB 8712)

Class: Purine metabolism

Sub-pathway: AMP from ADP
Step 1 of 1: Adenylate kinase, gene adk (Bind_1375), UniProt B2IK83, EC 2.7.4.3
  AMP + ATP = 2 ADP [RHEA:12973]
  Location: Cytoplasm
  Function: Catalyzes the reversible transfer of the terminal phosphate group between ATP and AMP. Plays an important role in cellular energy homeostasis and in adenine nucleotide metabolism.
  Evidence for the pathway: by sequence model

Sub-pathway: AMP from adenine
Step 1 of 1: Adenine phosphoribosyltransferase, gene apt (Bind_0159), UniProt B2IBU5, EC 2.4.2.7
  AMP + diphosphate = 5-phospho-alpha-D-ribose 1-diphosphate + adenine [RHEA:16609]
  Location: Cytoplasm
  Function: Catalyzes a salvage reaction resulting in the formation of AMP, that is energically less costly than de novo synthesis.
  Evidence for the pathway: by sequence model
